# L-cysteine biosynthesis III (from L-homocysteine) (HOMOCYSDEGR-PWY)

Organism: Pseudomonas aeruginosa PAO1
Source: PAMDB

## Proteins
cystathionine beta-synthase methylcysteine synthase; beta-thionase; serine sulfhydrase (PA0399)

## Metabolites
Hydrogen ion; Water; Ammonium; 2-oxobutanoate; 2-iminobutanoate; L-Serine; L-Cysteine; L-Homocysteine; (2Z)-2-aminobut-2-enoate; L-Cystathionine